Measured equilibrium constants and enthalpies of enzyme-catalysed reactions
trimetaphosphate(aq) + H2O(l) = triphosphate(aq)
  Meyerhof O.; Shatas R.; Kaplan A.; Biochim. Biophys. Acta; 12 121 (1953). Method: calorimetry. Buffer: sodium maleate (0.03 mol dm-3).
  - ΔH -80.8 kJ/mol, T 306.15 K, pH 6.95

Thermodynamics of the reactions of trimetaphosphatase (EC 3.6.1.2), NIST TECRDB.